Lactose utilization

Functional roles, each with the reactions it catalyses.

Beta-galactosidase (EC 3.2.1.23)
  rxn00816: H2O + LACT => D-Glucose + Galactose
Lactose permease
  rxn10169: H+ [outside] + LACT [outside] <=> H+ [inside] + LACT [inside]

Class: Carbohydrates > Monosaccharides